One subsystem of Plata2010_P_falciparum_iTH366 (BioModels MODEL1007060000), a genome-scale metabolic model of Plasmodium falciparum: 50 reactions and 12 genes.

1. DHAPtmt
   Dihydroxyacetone phosphate [mitochondria] <=> Dihydroxyacetone phosphate [cytosol]

2. AMETtmt
   S Adenosyl L methionine [mitochondria] <=> S Adenosyl L methionine [cytosol]
   Genes: PFL2000w

3. ATPADPex_mt
   ATP_C10H12N5O13P3 [mitochondria] + ADP_C10H12N5O10P2 [cytosol] => ATP_C10H12N5O13P3 [cytosol] + ADP_C10H12N5O10P2 [mitochondria]
   Genes: (PF10_0366) or (PF10_0051)

4. ATPtmt
   ATP_C10H12N5O13P3 [mitochondria] + H2O_H2O [mitochondria] => H_H [cytosol] + ADP_C10H12N5O10P2 [mitochondria] + Phosphate_HO4P [mitochondria]
   Genes: (PF11_0485) or (PFB0795w) or (PFL1725w) or (MAL13P1_47) or (PF13_0061) or (MAL7P1_75) or (MAL7P1_340)

5. Htmt
   H_H [mitochondria] <=> H_H [cytosol]

6. PIOHex_mt
   hydroxide ion HO [mitochondria] + Phosphate_HO4P [cytosol] => hydroxide ion HO [cytosol] + Phosphate_HO4P [mitochondria]
   Genes: PFL0110c

7. 3MOPtmt
   S 3 Methyl 2 oxopentanoate [mitochondria] <=> S 3 Methyl 2 oxopentanoate [cytosol]

8. 4HBAtmt
   4 Hydroxy benzyl alcohol [mitochondria] <=> 4 Hydroxy benzyl alcohol [cytosol]

9. 4HBZtmt
   4 Hydroxybenzoate [mitochondria] <=> 4 Hydroxybenzoate [cytosol]

10. 4MPETZtmt
   4 Methyl 5 2 phosphoethyl thiazole [mitochondria] <=> 4 Methyl 5 2 phosphoethyl thiazole [cytosol]

11. 4MOPtmt
   4 Methyl 2 oxopentanoate [mitochondria] <=> 4 Methyl 2 oxopentanoate [cytosol]

12. 5AOPtmt
   5 Amino 4 oxopentanoate [mitochondria] <=> 5 Amino 4 oxopentanoate [cytosol]

13. AHCYStmt
   S Adenosyl L homocysteine [mitochondria] <=> S Adenosyl L homocysteine [cytosol]

14. AKGtmt
   2 Oxoglutarate [mitochondria] + L Malate [cytosol] => 2 Oxoglutarate [cytosol] + L Malate [mitochondria]
   Genes: PF08_0031

15. ALALtmt
   L Alanine [mitochondria] <=> L Alanine [cytosol]

16. ASPtmt
   L Aspartate [mitochondria] <=> L Aspartate [cytosol]

17. CO2tmt
   CO2_CO2 [mitochondria] <=> CO2_CO2 [cytosol]

18. COAtmt
   CoA [mitochondria] <=> CoA [cytosol]

19. CPPPG3tmt
   Coproporphyrinogen III [mitochondria] <=> Coproporphyrinogen III [cytosol]

20. CYSLtmt
   L Cysteine [mitochondria] <=> L Cysteine [cytosol]

21. DHORtmt
   S Dihydroorotate [mitochondria] <=> S Dihydroorotate [cytosol]

22. DXYL5Ptmt
   1 deoxy D xylulose 5 phosphate [mitochondria] <=> 1 deoxy D xylulose 5 phosphate [cytosol]

23. FUMtmt
   Fumarate_C4H2O4 [mitochondria] <=> Fumarate_C4H2O4 [cytosol]

24. GDPtmt
   GDP_C10H12N5O11P2 [mitochondria] <=> GDP_C10H12N5O11P2 [cytosol]

25. GLUASPtmt
   L Aspartate [mitochondria] + L Glutamate [cytosol] => L Aspartate [cytosol] + L Glutamate [mitochondria]

26. GLYC3Ptmt
   Glycerol 3 phosphate [mitochondria] <=> Glycerol 3 phosphate [cytosol]

27. GLYtmt
   Glycine_C2H5NO2 [mitochondria] <=> Glycine_C2H5NO2 [cytosol]

28. GTHRDtmt
   Reduced glutathione [mitochondria] <=> Reduced glutathione [cytosol]

29. GTPtmt
   GTP_C10H12N5O14P3 [mitochondria] <=> GTP_C10H12N5O14P3 [cytosol]

30. H2O2tmt
   Hydrogen peroxide [mitochondria] <=> Hydrogen peroxide [cytosol]

31. IPDPtmt
   Isopentenyl diphosphate [mitochondria] <=> Isopentenyl diphosphate [cytosol]

32. MLTHFtmt
   5 10 Methylenetetrahydrofolate [mitochondria] <=> 5 10 Methylenetetrahydrofolate [cytosol]

33. NH4tmt
   Ammonium_H4N [mitochondria] <=> Ammonium_H4N [cytosol]

34. NO2tmt
   Nitrite_NO2 [mitochondria] <=> Nitrite_NO2 [cytosol]

35. NO3tmt
   Nitrate_NO3 [mitochondria] <=> Nitrate_NO3 [cytosol]

36. O2tmt
   O2_O2 [mitochondria] <=> O2_O2 [cytosol]

37. OAAtmt
   Oxaloacetate_C4H2O5 [mitochondria] <=> Oxaloacetate_C4H2O5 [cytosol]

38. OCTDPtmt
   all trans Octaprenyl diphosphate [mitochondria] <=> all trans Octaprenyl diphosphate [cytosol]

39. OROTtmt
   Orotate_C5H3N2O4 [mitochondria] <=> Orotate_C5H3N2O4 [cytosol]

40. PHEMEtmt
   Protoheme_C34H30FeN4O4 [mitochondria] <=> Protoheme_C34H30FeN4O4 [cytosol]

41. PPItmt
   Diphosphate_HO7P2 [mitochondria] <=> Diphosphate_HO7P2 [cytosol]

42. PPP9tmt
   Protoporphyrin_C34H32N4O4 [mitochondria] <=> Protoporphyrin_C34H32N4O4 [cytosol]

43. PPPG9tmt
   Protoporphyrinogen IX [mitochondria] <=> Protoporphyrinogen IX [cytosol]

44. Q8H2tmt
   Ubiquinol 8 [mitochondria] <=> Ubiquinol 8 [cytosol]

45. SUCCtmt
   Succinate_C4H4O4 [mitochondria] <=> Succinate_C4H4O4 [cytosol]

46. THFtmt
   5 6 7 8 Tetrahydrofolate [mitochondria] <=> 5 6 7 8 Tetrahydrofolate [cytosol]

47. TYRLtmt
   L Tyrosine [mitochondria] <=> L Tyrosine [cytosol]

48. PENDPtmt
   all trans Pentaprenyl diphosphate [mitochondria] <=> all trans Pentaprenyl diphosphate [cytosol]

49. 4MHETZtmt
   4 Methyl 5 2 hydroxyethyl thiazole [mitochondria] <=> 4 Methyl 5 2 hydroxyethyl thiazole [cytosol]

50. Acetyl-CoA:CoA antiporter, mitochondrial
   Acetyl CoA [cytosol] <=> Acetyl CoA [mitochondria]

Subsystem: Transport MT